phenolic phosphate synthase
KEGG ortholog K29106
Symbol: fpsC
EC: 2.7.9.7

Reactions catalysed:
- Genistein + ATP + H2O <=> Genistein 7-O-phosphate + AMP + Orthophosphate (R13681)
- Genistein + ATP + H2O <=> Genistein 4'-O-phosphate + AMP + Orthophosphate (R13682)

Pathways:
- Degradation of flavonoids (map00946)

Genes in model organisms:
- Bacillus subtilis subsp. subtilis 168: yvkC
